Organism: Homo sapiens
Source: PhosphoSitePlus regulatory sites

Modified sites with a known effect (2):
- S23 phosphorylation: YLQARKPsDCDSKEL | function: enzymatic activity, inhibited | note: reaction in vitro | PMID 15946941
- S36 phosphorylation: ELQRRRRsLALPGLQ | function: enzymatic activity, inhibited | note: reaction in vitro | PMID 15946941

Protein: GRK7 (G protein-coupled receptor kinase 7)
Protein type: EC 2.7.11.14; EC 2.7.11.16; KINASE; Kinase, protein; Protein kinase, AGC; Protein kinase, Ser/Thr (non-receptor)
UniProt: Q8WTQ7
